Pathway: hydrogen sulfide biosynthesis
Organism: Mycobacterium tuberculosis (strain ATCC 25177 / H37Ra)

Class: Sulfur metabolism

Sub-pathway: sulfite from sulfate
Member: Adenosine 5'-phosphosulfate reductase, gene cysH (MRA_2416), UniProt A5U586, EC 1.8.4.10
  [thioredoxin]-disulfide + sulfite + AMP + 2 H(+) = adenosine 5'-phosphosulfate + [thioredoxin]-dithiol [RHEA:21976]
  Cofactors: [4Fe-4S] cluster
  Location: Cytoplasm
  Evidence for the pathway: by sequence model
Step 1 of 3: Sulfate adenylyltransferase subunit 2, gene cysD (MRA_1293), UniProt A5U1Y3, EC 2.7.7.4
  sulfate + ATP + H(+) = adenosine 5'-phosphosulfate + diphosphate [RHEA:18133]
  Evidence for the pathway: by sequence model
